D-sorbitol:(acceptor) 1-oxidoreductase
KEGG reaction R01697

Equation
D-Sorbitol + Acceptor <=> L-Sorbose + Reduced acceptor

Compounds
* Acceptor (C00028)
* Reduced acceptor (C00030)
* L-Sorbose (C00247, C6H12O6)
* D-Sorbitol (C00794, C6H14O6)

Substrate-product pairs
* L-Sorbose / D-Sorbitol (RC00102)

Enzymes
* D-sorbitol dehydrogenase (acceptor) (EC 1.1.99.21)

Cross-references
* RHEA: 21323
